A KEGG ortholog group

Functional classification
* KEGG Orthology (KO) > Brite Hierarchies > Protein families: metabolism > Peptidases and inhibitors
* KEGG Orthology (KO) > Brite Hierarchies > Protein families: genetic information processing > Chaperones and folding catalysts
* Enzymes > 3. Hydrolases > 3.4  Acting on peptide bonds (peptidases) > 3.4.21  Serine endopeptidases > 3.4.21.66  this ortholog
* Peptidases and inhibitors > Serine peptidases > Family S8: subtilisin family
* Chaperones and folding catalysts > Intramolecular chaperones > Subtilisin family

Name of this ortholog: thermitase
KEGG ortholog K08651
EC: 3.4.21.66

References
* Zhao H and Arnold FH. Directed evolution converts subtilisin E into a functional equivalent of thermitase. Protein Eng 12:47-53 (1999) PMID:10065710
